Automatic matches of the figure's words to Homo sapiens gene names (unchecked): ERBB2, RHOA, MTOR, ERBB4

Caption: Illustration of how regulating surface electrical polarization intensity on ferroelectric nanocomposite membranes can enhance SHED neurogenic differentiation. The neurogenic differentiation of SHED appears to be dose-dependently affected by surface charge, accompanied by changes in cell morphology, including increased cell spreading area and enhanced neurite length. Further molecular mechanism analysis revealed that surface charge stimulates opening of calcium channels on the cell membrane, resulting in increase in the intracellular calcium concentration, which might lead to activation of pro-neurogenic signaling pathways in SHED including the ErbB signaling pathway, cell focal adhesion-related pathways and regulation of actin cytoskeleton. On one hand, ErbB-1/2 acts on FAK and downstream Src, triggering the mechanosensing pathway RhoA/Rock, increasing Paxillin phosphorylation, which in turn might facilitate neurite outgrowths. On the other hand, the PI3K/Akt/mTOB signaling pathway is also triggered by ErbB-2/4.
Paper: Electrical charge on ferroelectric nanocomposite membranes enhances SHED neural differentiation. Xiaochan Li, et al. Bioact Mater. 2023 Feb;20:81-92. PMC9131252, F1
Pathway figure: Electrical charge on ferroelectric nanocomposite membranes enhances SHED neural differentiation
